RIM15
Saccharomyces cerevisiae S288C, Gene Ontology annotations (SGD)

Regulator gene: S000001861, protein kinase RIM15

Targets (4):
- MSN2 (S000004640), stress-responsive transcriptional activator MSN2: target of protein kinase activity, direct assay, PMID 24140345
- RIM15 (S000001861), protein kinase RIM15: target of protein kinase activity, direct assay, PMID 9111339; target of protein kinase activity, direct assay, PMID 9744870
- IGO1 (S000005101), phosphatase regulator: target of protein serine/threonine kinase activity, direct assay, PMID 20471941; target of protein serine/threonine kinase activity, mutant phenotype, PMID 20471941; target of protein serine/threonine kinase activity, direct assay, PMID 23273919
- IGO2 (S000007496), phosphatase regulator: target of protein serine/threonine kinase activity, direct assay, PMID 20471941; target of protein serine/threonine kinase activity, mutant phenotype, PMID 20471941
